# 3-(4-Aminophenyl)pyruvate
KEGG compound C21272
Also called: p-Aminophenylpyruvic acid; p-Aminophenylpyruvate

Properties:
- Formula: C9H9NO3
- Exact mass: 179.0582
- Mol weight: 179.17

Reactions:
- 4-Amino-4-deoxyprephenate + NAD+ <=> 3-(4-Aminophenyl)pyruvate + NADH + CO2 + H+ (R12523, EC 1.3.1.121)

Cross-references:
- PubChem: 405226295
